Compound: 6-Chloro-3-hydroxypyridine-2,5-dione
KEGG compound C22284
Also called: 6-Chloro-2,5-carbonyl-3-pyridine dione

## Properties
Formula: C5H2ClNO3
Exact mass: 158.9723
Mol weight: 159.5273

## Reactions
3,6-Dichloropyridine-2,5-diol + FADH2 + Oxygen <=> 6-Chloro-3-hydroxypyridine-2,5-dione + Cl- + FAD + H2O (R12618, EC 1.14.14.172)
